Transcriptional regulatory protein BaeR (baeR, UniProt P69228)

Organism: Escherichia coli K-12

Reactions it takes part in
Transcriptional regulatory protein BaeR => Activated transcriptional regulatory protein BaeR

Function
Member of the two-component regulatory system BaeS/BaeR which responds to envelope stress (PubMed:12354228). Activates expression of periplasmic chaperone spy in response to spheroplast formation, indole and P pili protein PapG overexpression (PubMed:12354228). Activates the mdtABCD (PubMed:12107133, PubMed:12107134) and probably the CRISPR-Cas casABCDE-ygbT-ygbF operon (PubMed:21255106).